Candidate Homo sapiens genes, from OCR of the figure and alias matching: TLR3, ATM, TRAF6, TLR2, TLR6, MYD88

Caption: Schematic illustration of angiogenesis signaling pathways induced by OS. According to different responses to OS, two signal pathways of angiogenesis are covered, namely, the VEGF-dependent signaling pathway and VEGF-independent signaling pathway. In the VEGF-dependent pathway, ROS, NO, OxLDL, and OxPLs strongly stimulate the expression of HIF-1a and VEGF. Meanwhile, Poly I:C and LPS promote the expression of HIF-1α and VFGF by coupling with their specific receptors (TLR3 and TLR4). These further combine to the downstream receptor VEGFR-2 and facilitate angiogenesis by activating the HIF-1α/VFGF/VEGFR-2 signaling pathway in a VEGF-dependent manner. On the other hand, many mediators are involved in the VEGF-independent pathway, including CEP, LPS, MALP-2, PDGF, and ROS. CEP/yyMALP-2 initially couples to their receptors (TLR2/6), then sensitizes specific downstream targets (e.g., MyD88 and GM-CSF), and finally promotes angiogenesis. Meanwhile, ROS activate the P38 pathway via inducing the activation of ATM and ultimately result in angiogenesis. Besides, LPS is considered to induce angiogenesis through a TRAF6-mediated activation of NF-κB and JNK. As another soluble mediator, PDGF triggers PI3K/Akt and MAPK signaling by binding to its receptor and promotes neovascularization.
Paper: Emerging Roles of Redox-Mediated Angiogenesis and Oxidative Stress in Dermatoses. Dehai Xian, et al. Oxid Med Cell Longev. 2019;2019:2304018. PMC6501144, Figure 2
Pathway figure: Angiogenesis signaling pathways induced by oxidative stress
